MNXR117434: reaction in the MetaNetX namespace

Reaction: UDP + H(+) + a 1,2-diacyl-3-(6-sulfo-alpha-D-quinovosyl)-sn-glycerol = UDP-alpha-D-6-sulfoquinovose + a 1,2-diacyl-sn-glycerol
Mass and charge balanced.
Compounds:
- UDP (MNXM1102128; chebi:58223), C9H11N2O12P2, charge -3, SMILES O=C1C=CN([C@@H]2O[C@H](COP(=O)([O-])OP(=O)([O-])[O-])[C@@H](O)[C@H]2O)C(=O)N1
- H(+) (MNXM1; mnx:PROTON), H, charge 1, SMILES [H+]
- a 1,2-diacyl-3-(6-sulfo-alpha-D-quinovosyl)-sn-glycerol (MNXM727052; metacycM:SULFOQUINOVOSYLDIACYLGLYCEROL), C11H15O12S*2, charge -1, SMILES [*]C(=O)OC[C@H](CO[C@H]1O[C@H](CS(=O)(=O)[O-])[C@@H](O)[C@H](O)[C@H]1O)OC([*])=O
- UDP-alpha-D-6-sulfoquinovose (MNXM3379; chebi:60009), C15H21N2O19P2S, charge -3, SMILES O=C1C=CN([C@@H]2O[C@H](COP(=O)([O-])OP(=O)([O-])O[C@H]3O[C@H](CS(=O)(=O)[O-])[C@@H](O)[C@H](O)[C@H]3O)[C@@H](O)[C@H]2O)C(=O)N1
- a 1,2-diacyl-sn-glycerol (MNXM738562; metacycM:DIACYLGLYCEROL), C5H6O5*2, charge 0, SMILES [*]C(=O)OC[C@H](CO)OC([*])=O
EC numbers: 2.4.1.M2

The same reaction in each source database:
- MetaCyc RXN-1224: UDP-alpha-D-sulfoquinovopyranose + a 1,2-diacyl-sn-glycerol => a 1,2-diacyl-3-(6-sulfo-alpha-D-quinovosyl)-sn-glycerol + UDP + H+
